CAPN2 (calpain 2, (m/II) large subunit)
Signalling relations curated in SPIKE. Organism: Homo sapiens.

- Member of: Calpains (family); m-calpain (complex)
- Upstream: CAPNS1 activates (+) CAPN2 by physical interaction [Tan 2006, PMID 16597616]
- Downstream: CAPN2 inhibits (-) BCL2 by proteolytic processing [Gil-Parrado 2002, PMID 12000759]
- Downstream: CAPN2 activates (+) BID by proteolytic processing [Gil-Parrado 2002, PMID 12000759]
- Downstream: CAPN2 inhibits (-) BCL2L1 by proteolytic processing [Gil-Parrado 2002, PMID 12000759]
- Downstream: CAPN2 activates (+) ATG5 by proteolytic processing. Inhibits autophage, but promotes apoptosis [Yousefi 2006, PMID 16998475]
- Downstream: CAPN2 inhibits (-) ATG5 by proteolytic processing. Inhibits autophage, but promotes apoptosis. [Yousefi 2006, PMID 16998475]
- Interacts with: NMT1 (IP) [PMID 16530191]; CAPNS1 (Y2H) [PMID 10639123, 17145710]; PTPN1 [PMID 8223493]